Pharmacological Mechanisms Underlying the Therapeutic Effects of Danhong Injection on Cerebral Ischemia
Pharmacological Mechanisms Underlying the Therapeutic Effects of Danhong Injection on Cerebral Ischemia. Yifei Qi, et al. Evid Based Complement Alternat Med. 2021;2021:5584809. PMC8163534, F8

Modulating PI3K-Akt signaling pathway. Key receptors are shown in yellow, and other protein targets are in green (picture derived from KEGG database).

Possible Homo sapiens genes, matched automatically to the figure's text: SON, PTEN, MAK
